Drug group: Bunazosin
KEGG drug group DG01316

Class
  Cardiovascular agent
  DG01466  Adrenergic receptor antagonist
  DG01465  alpha-Adrenergic receptor antagonist
  DG01457  alpha1-Adrenergic receptor antagonist
  DG03231  Antihypertensive
  Ophthalmic agent
  DG03201  Intraocular pressure lowering agent

Members
  D07550  Bunazosin (INN)
  D01887  Bunazosin hydrochloride (JP18)  <JP>
